Reaction: (E)-sinapyl alcohol (MNXM1368947) = syringal lignin (MNXM83214)
Not balanced or not checked.

The same reaction in each source database:
- KEGG: Sinapyl alcohol <=> Syringyl lignin
- ModelSEED: Sinapyl alcohol = Syringyl lignin

Names: donor:hydrogen-peroxide oxidoreductase; Donor:hydrogen-peroxide oxidoreductase; R03919; catalase peroxidase; peroxidase
EC numbers: 1.11.1.21 (catalase peroxidase); 1.11.1.7 (peroxidase)
Source identifiers: KEGG R03919, ModelSEED rxn06530
MetaNetX MNXR108527
